Organism: Mus musculus

Ligands in cell-cell communication lists:
- Il17a+Il17f: listed by CellChatDB v2, LIANA mouse consensus; IL17 signalling; secreted signaling; PMID 24813051
- Il17a (Interleukin-17A): listed by CellChatDB v2; IL17 signalling; secreted signaling; KEGG: mmu04060
- Il17f (Interleukin-17F): listed by CellChatDB v2; IL17 signalling; secreted signaling; KEGG: mmu04060

Receptor: Il17ra+Il17rc